3-Beta-Hydroxysterols (cpd22003) in ModelSEED biochemistry

formula C19H31OR, charge 0; SMILES *C1CCC2C3CCC4C[C@@H](O)CCC4(C)C3CCC12C

Synonyms: 3beta-hydroxy steroids; a 3-beta-hydroxysterol; a 3beta-hydroxysteroid

MetaCyc 3-Beta-Hydroxysterols; ChEBI 36836

Consumed in:
- 3-Beta-Hydroxysterols + Triacylglycerols <=> 1,2-Diacyl-sn-glycerol + 3-Beta-Hydroxysterol-Esters (rxn17482, EC 2.3.1.77)
- NADP + 3-Beta-Hydroxysterols <=> NADPH + H+ + 3-Oxosteroids (rxn45391)
- 3-Beta-Hydroxysterols + a triacylglycerol <=> 3-Beta-Hydroxysterol-Esters + Diacylglycerides (rxn49104)